EC 4.2.99.21: isochorismate lyase (BRENDA) (part 1 of 2)
Reaction: isochorismate = salicylate + pyruvate
Class: Lyases > Carbon-oxygen lyases > Other carbon-oxygen lyases
Synonyms: pyochelin biosynthetic protein PchB, IPL, Irp9, isochorismate pyruvate lyase, isochorismate-pyruvate lyase, MbtI, PchA, PchB, salicylate biosynthesis protein pchB, salicylate synthase
KEGG pathways: Biosynthesis of secondary metabolites
MetaCyc pathways: salicylate biosynthesis I

Kunzler, D.E.; Sasso, S.; Gamper, M.; Hilvert, D.; Kast, P. Mechanistic insights into the isochorismate pyruvate lyase activity of the catalytically promiscuous PchB from combinatorial mutagenesis and selection (2005), J. Biol. Chem., 280, 32827-32834.
Organisms: Pseudomonas aeruginosa
Protein: enzyme possesses isochorismate pyruvate lyase and weak chorismate mutase activity
Reaction and mechanism: isochorismate = salicylate + pyruvate ([1,5]-sigmatropic reaction mechanism that invokes electrostatic catalysis in analogy to the [3,3]-pericyclic rearrangement of chorismate in chorismate mutase)
Substrates and products: isochorismate -> salicylate + pyruvate
kcat: 0.1 s-1 for isochorismate (mutant R54K, pH 7.5, 30°C); 0.27 s-1 for isochorismate (mutant Q91N, pH 7.5, 30°C); 1.06 s-1 for isochorismate (wild-type, pH 7.5, 30°C)
kcat/KM: 0.9 mM-1 s-1 for isochorismate (mutant R54K, pH 7.5, 30°C); 57 mM-1 s-1 for isochorismate (mutant Q91N, pH 7.5, 30°C); 1130 mM-1 s-1 for isochorismate (wild-type, pH 7.5, 30°C)
Variants: Q91N (20fold decrease in both isochorismate pyruvate lyase and chorismate mutase activity); R54K (100fold decrease in both isochorismate pyruvate lyase and chorismate mutase activity)

Ziebart, K.T.; Toney, M.D. Nucleophile specificity in anthranilate synthase, aminodeoxychorismate synthase, isochorismate synthase, and salicylate synthase (2010), Biochemistry, 49, 2851-2859.
Organisms: Escherichia coli
Substrates and products: nucleophilic substitution reaction, enzyme is able to use H2O as a nucleophile. Catalytic base K147 is not solely responsible for activation of H2O as a nucleophile
Variants: K147Q (mutation in proposed catalytic base, about 50fold decrease in activity)

Parsons, J.F.; Shi, K.; Calabrese, K.; Ladner, J.E. Crystallization and X-ray diffraction analysis of salicylate synthase, a chorismate-utilizing enyme involved in siderophore biosynthesis. (2006), Acta Crystallogr. Sect. F, F62, 271-274.
Organisms: Escherichia coli
Subunits: dimer (2 * 48500, calculated)
Molecular weight: 48500 Da (2 * 48500, calculated); 88500 Da (laser light scattering experiments)
Crystal structure: to 2.5 A resolution, space group P21

Zwahlen, J.; Kolappan, S.; Zhou, R.; Kisker, C.; Tonge, P.J. Structure and mechanism of MbtI, the salicylate synthase from Mycobacterium tuberculosis (2007), Biochemistry, 46, 954-964.
Organisms: Mycobacterium tuberculosis
Substrates and products: isochorismate -> salicylate + pyruvate; isochorismate is a kinetically competent intermediate in the synthesis of salicylate from chorismate. At pH values below 7.5 isochorismate is the dominant product while above this pH value the enzyme converts chorismate to salicylate without the accumulation of isochorismate in solution. MbtI may exploit a sigmatropic pyruvate elimination mechanism
Metals and ions: Mg2+ (the salicylate and isochorismate synthase activities of MbtI are Mg2+-dependent, and in the absence of Mg2+, MbtI has a promiscuous chorismate mutase activity similar to that of the isochorismate pyruvate lyase, PchB, from Pseudomonas aeruginosa)
KM: 0.0026 mM for isochorismate (pH 7.0, 37°C)
kcat: 0.035 s-1 for isochorismate (pH 7.0, 37°C)
kcat/KM: 13.5 mM-1 s-1 for isochorismate (pH 7.0, 37°C)
pH range: at pH values below 7.5 isochorismate is the dominant product while above this pH value the enzyme converts chorismate to salicylate without the accumulation of isochorismate in solution
Crystal structure: native protein and selenomethionine-derivative, to 2.5-3.2 A resolution
Names used: MbtI

Luo, Q.; Olucha, J.; Lamb, A.L. Structure-function analyses of isochorismate-pyruvate lyase from Pseudomonas aeruginosa suggest differing catalytic mechanisms for the two pericyclic reactions of this bifunctional enzyme (2009), Biochemistry, 48, 5239-5245.
Organisms: Pseudomonas aeruginosa
Substrates and products: isochorismate -> salicylate + pyruvate
KM: 0.0011 mM for isochorismate (mutant I87T, pH 7.5, 25°C); 0.0043 mM for isochorismate (wild-type, pH 7.5, 25°C); 0.0053 mM for isochorismate (mutant A43P, pH 7.5, 25°C); 0.051 mM for isochorismate (mutant K42A, pH 7.5, 25°C); 0.057 mM for isochorismate (mutant K42H, pH 7.5, 25°C); 0.066 mM for isochorismate (mutant K42E, pH 7.5, 25°C); 0.066 mM for isochorismate (mutant K42H, pH 5.0, 25°C)
kcat: 0.0142 s-1 for isochorismate (mutant I87T, pH 7.5, 25°C); 0.0245 s-1 for isochorismate (mutant K42A, pH 7.5, 25°C); 0.037 s-1 for isochorismate (mutant K42H, pH 7.5, 25°C); 0.0468 s-1 for isochorismate (mutant K42E, pH 7.5, 25°C); 0.118 s-1 for isochorismate (mutant K42H, pH 5.0, 25°C); 0.177 s-1 for isochorismate (wild-type, pH 7.5, 25°C); 0.188 s-1 for isochorismate (mutant A43P, pH 7.5, 25°C)
kcat/KM: 0.48 mM-1 s-1 for isochorismate (mutant K42A, pH 7.5, 25°C); 0.65 mM-1 s-1 for isochorismate (mutant K42H, pH 7.5, 25°C); 0.71 mM-1 s-1 for isochorismate (mutant K42E, pH 7.5, 25°C); 13 mM-1 s-1 for isochorismate (mutant I87T, pH 7.5, 25°C); 17.9 mM-1 s-1 for isochorismate (mutant K42H, pH 5.0, 25°C); 35.5 mM-1 s-1 for isochorismate (mutant A43P, pH 7.5, 25°C); 41 mM-1 s-1 for isochorismate (wild-type, pH 7.5, 25°C)
Variants: A43P (about 25% decrease in both chorismate mutase and isochorismate pyruvate lyase activity); I87T (structure demonstrates considerable mobility, decrease in both chorismate mutase and isochorismate pyruvate lyase activity); K42A (residue presumably involved in electrostatic transition state stabilization. Active site architecture is maintained in mutant K42A); K42E (almost complete loss of activity); K42H (strong decrease in activity); K42Q (almost complete loss of activity)
Crystal structure: X-ray crystallographic structures for mutant K42A with salicylate and pyruvate bound, to 2.5 A resolution, and for apo-I87T, to 2.15 A resolution. Circular dichroism studies of mutants K42A, K42Q, K42E, and K42H, A43P and I87T

Manos-Turvey, A.; Bulloch, E.M.M.; Rutledge, P.J.; Baker, E.N.; Lott, J.S.; Payne, R.J. Inhibition studies of Mycobacterium tuberculosis salicylate synthase (MbtI) (2010), ChemMedChem, 5, 1067-1079.
Organisms: Mycobacterium tuberculosis
Substrates and products: isochorismate -> salicylate + pyruvate
Inhibitors (-): (E)-3-(1-carboxyprop-1-enyloxy)-2-hydroxybenzoic acid (low micromolar inhibition of both isochorismate lyase and anthranilate synthase); 3-(1-carboxy-2-phenylvinyloxy)-2-hydroxybenzoic acid (low micromolar inhibition of both isochorismate lyase and anthranilate synthase); 3-(1-carboxy-3-methylbut-1-enyloxy)-2-hydroxybenzoic acid (low micromolar inhibition of both isochorismate lyase and anthranilate synthase); 3-(1-carboxybut-1-enyloxy)-2-hydroxybenzoic acid (low micromolar inhibition of both isochorismate lyase and anthranilate synthase)
Ki: 0.012 mM for 3-(1-carboxybut-1-enyloxy)-2-hydroxybenzoic acid (pH 8.0, 25°C); 0.013 mM for (E)-3-(1-carboxyprop-1-enyloxy)-2-hydroxybenzoic acid (pH 8.0, 25°C); 0.014 mM for 3-(1-carboxy-3-methylbut-1-enyloxy)-2-hydroxybenzoic acid (pH 8.0, 25°C); 0.021 mM for 3-(1-carboxy-2-phenylvinyloxy)-2-hydroxybenzoic acid (pH 8.0, 25°C)
KM: 0.0021 mM for isochorismate (pH 8.0, 25°C)
kcat: 0.8 s-1 for isochorismate (pH 8.0, 25°C)
Crystal structure: docking studies of inhibitors (E)-3-(1-carboxyprop-1-enyloxy)-2-hydroxybenzoic acid, 3-(1-carboxy-3-methylbut-1-enyloxy)-2-hydroxybenzoic acid, 3-(1-carboxybut-1-enyloxy)-2-hydroxybenzoic acid, and 3-(1-carboxy-2-phenylvinyloxy)-2-hydroxybenzoic acid
Names used: salicylate synthase

DeClue, M.S.; Baldridge, K.K.; Kunzler, D.E.; Kast, P.; Hilvert, D. Isochorismate pyruvate lyase: a pericyclic reaction mechanism? (2005), J. Am. Chem. Soc., 127, 15002-15003.
Organisms: Pseudomonas aeruginosa
Substrates and products: isochorismate -> salicylate + pyruvate; the 2H kinetic isotope effects on kcat and the ratio kcat/Km are 2.34 and 1.75, respectively. Chemistry is significantly rate-determining for the enzyme. The magnitude of the isotope effect is consistent with considerable C-H bond cleavage in the transition state. The significant 2H kinetic isotope effect and quantitative transfer of the label to pyruvate are both consistent with a pericyclic reaction mechanism
KM: 0.00079 mM for isochorismate (substrate 2-2H-isochorismate, pH 7.5, 30°C); 0.00105 mM for isochorismate (pH 7.5, 30°C)
kcat: 0.43 s-1 for isochorismate (substrate 2-2H-isochorismate, pH 7.5, 30°C); 1 s-1 for isochorismate (pH 7.5, 30°C)
kcat/KM: 549 mM-1 s-1 for isochorismate (substrate 2-2H-isochorismate, pH 7.5, 30°C); 962 mM-1 s-1 for isochorismate (pH 7.5, 30°C)

Marti, S.; Andres, J.; Moliner, V.; Silla, E.; Tunon, I.; Bertran, J. Predicting an improvement of secondary catalytic activity of promiscuous isochorismate pyruvate lyase by computational design (2008), J. Am. Chem. Soc., 130, 2894-2895.
Organisms: Pseudomonas aeruginosa
Application: biotechnology (alternative computational rational approach to improve the secondary catalytic activity of enzymes, taking as a test case the IPL enzyme. The approach is based on the use of molecular dynamic simulations employing hybrid quantum mechanics/molecular mechanics methods that allow describing breaking and forming bonds); synthesis (alternative computational rational approach to improve the secondary catalytic activity of enzymes, taking as a test case the IPL enzyme. The approach is based on the use of molecular dynamic simulations employing hybrid quantum mechanics/molecular mechanics methods that allow describing breaking and forming bonds)

Marti, S.; Andres, J.; Moliner, V.; Silla, E.; Tunon, I.; Bertran, J. Mechanism and plasticity of isochorismate pyruvate lyase: a computational study (2009), J. Am. Chem. Soc., 131, 16156-16161.
Organisms: Pseudomonas aeruginosa
Protein: enzyme additionally catalyzes the rearrangement of chorismate into prephenate
Substrates and products: enzyme additionally catalyzes the rearrangement of chorismate into prephenate and shows chorismate mutase activity. Both transformation of isochorismate into pyruvate and salicylate and the rearrangement of chorismate into prephenate proceed via a pericyclic reaction mechanism
Variants: A37I (mutation increases the rate constant for the chorismate mutase activity by a factor of 1000, and also increases the isochorismate pyruvate lyase catalytic efficiency, by a factor of 6)
Crystal structure: molecular dynamics simulations and averaged intermolecular substrate-protein distances, active-site volumes for reactants and transition state
Cloning: expression in Escherichia coli
Names used: IPL; isochorismate pyruvate lyase

Pelludat, C.; Brem, D.; Heesemann, J. Irp9, encoded by the high-pathogenicity island of Yersinia enterocolitica, is able to convert chorismate into salicylate, the precursor of the siderophore yersiniabactin (2003), J. Bacteriol., 185, 5648-5653.
Organisms: Yersinia enterocolitica
Substrates and products: enzyme directly converts chorismat into salicylate
Variants: enzyme is not able to complement Escherichia coli entC for the production of enterobactin. Expression of Irp9 in Escherichia coli entC mutant leads to salicylate synthesis

Kerbarh, O.; Ciulli, A.; Howard, N.I.; Abell, C. Salicylate biosynthesis: overexpression, purification, and characterization of Irp9, a bifunctional salicylate synthase from Yersinia enterocolitica (2005), J. Bacteriol., 187, 5061-5066.
Organisms: Yersinia enterocolitica
Protein: irp9 (Q9X9I8)
Substrates and products: enzyme converts chorismate to salicylate. The reaction proceeds through the intermediate isochorismate
Function: physiological function (involved in the biosynthesis of the siderophore yersiniabactin)
Subunits: dimer (2 * 50000, SDS-PAGE)
Molecular weight: 50000 Da (2 * 50000, SDS-PAGE); 100000 Da (gel filtration)
Cloning: expression in Escherichia coli
Purification: recombinant enzyme

Gaille, C.; Kast, P.; Haas, D. Salicylate biosynthesis in Pseudomonas aeruginosa. Purification and characterization of PchB, a novel bifunctional enzyme displaying isochorismate pyruvate-lyase and chorismate mutase activities (2002), J. Biol. Chem., 277, 21768-21775.
Organisms: Pseudomonas aeruginosa
Substrates and products: isochorismate -> salicylate + pyruvate
Cofactors: no cofactor required
Metals and ions: no metal cofactor requirement
Inhibitors (-): not inhibitory at 1 mM: EDTA, EGTA, or o-phenanthroline. No substrate inhibition up to 1.2 mM
KM: 0.0125 mM for isochorismate (pH 7.0, 37°C)
kcat: 1.76 s-1 for isochorismate (pH 7.0, 37°C)
Specific activity: 12.89 µmol/min/mg (pH 7.0, 37°C)
Variants: I88T (no isochorismate pyruvate lyase activity, retains chorismate mutase activity); a CM-deficient Escherichia coli mutant, which is auxotrophic for phenylalanine and tyrosine, is functionally complemented by the cloned pchB gene for growth in minimal medium
Subunits: dimer (2 * 14000, SDS-PAGE, 2 * 11500, calculated)
Molecular weight: 11500 Da (2 * 14000, SDS-PAGE, 2 * 11500, calculated); 14000 Da (2 * 14000, SDS-PAGE, 2 * 11500, calculated); 30000 Da (PAGE); 31000-34000 Da (gel filtration)
pH optimum: 6.8

Zaitseva, J.; Lu, J.; Olechoski, K.L.; Lamb, A.L. Two crystal structures of the isochorismate pyruvate lyase from Pseudomonas aeruginosa (2006), J. Biol. Chem., 281, 33441-33449.
Organisms: Pseudomonas aeruginosa
Subunits: More enzyme is an intertwined dimer of three helices with connecting loops, and amino acids from each monomer participate in each of two active sites, crystallization data
Crystal structure: apo-structure, to 2.35 A resolution, has one dimer per asymmetric unit with nitrate bound in an open active site. The loop between the first and second helices is disordered, providing a gateway for substrate entry and product exit. The pyruvate-bound structure, to 1.95 A resolution, has two dimers per asymmetric unit. One has two open active sites like the apo structure, and the other has two closed active sites with the loop between the first and second helices ordered for catalysis
Cloning: expression in Escherichia coli
Names used: PchB

Kerbarh, O.; Chirgadze, D.Y.; Blundell, T.L.; Abell, C. Crystal structures of Yersinia enterocolitica salicylate synthase and its complex with the reaction products salicylate and pyruvate (2006), J. Mol. Biol., 357, 524-534.
Organisms: Yersinia enterocolitica
Protein: irp9 (Q9X9I8)
Variants: E240A (complete loss of activity); H321M (complete loss of activity); Y372F (about 20% residual activity); Y372W (strong decrease in activity)
Crystal structure: crystal structure of Irp9 and of its complex with the reaction products salicylate and pyruvate at 1.85 A and 2.1 A resolution, respectively. Irp9 has a complex alpha/beta fold. The crystal structure of Irp9 contains one molecule each of phosphate and acetate derived from the crystallization buffer. The enzyme is still catalytically active in the crystal. Both structures contain Mg2+ in the active site. There is no evidence of an allosteric tryptophan binding site
Names used: Irp9

Serino, L.; Reimmann, C.; Baur, H.; Beyeler, M.; Visca, P.; Haas, D. Structural genes for salicylate biosynthesis from chorismate in Pseudomonas aeruginosa (1995), Mol. Gen. Genet., 249, 217-228.
Organisms: Pseudomonas aeruginosa
Protein: pchB (Q51507)
Expression: an entB mutant of Escherichia coli blocked in the conversion of isochorismate to 2,3-dihydro-2,3-dihydroxybenzoate forms salicylate when transformed with a pchB expression construct. Salicylate formation occurs in vitro when chorismate is incubated with a crude extract of Pseudomons aeruginosa containing overproduced PchA and PchB proteins, salicylate and pyruvate are formed in equimolar amounts
Subunits: x * 11563, calculated
Molecular weight: 11563 Da (x * 11563, calculated)
pI: 5.3 (calculated)

Payne, R.J.; Kerbarh, O.; Miguel, R.N.; Abell, A.D.; Abell, C. Inhibition studies on salicylate synthase (2005), Org. Biomol. Chem., 3, 1825-1827.
Organisms: Yersinia enterocolitica
Inhibitors (-): 2-amino-3-(1-carboxyethoxy)benzoic acid; 3-(1-carboxyethoxy)-2-hydroxybenzoic acid; 4-amino-3-(1-carboxyethoxy)benzoic acid
Ki: 0.019 mM for 3-(1-carboxyethoxy)-2-hydroxybenzoic acid (pH not specified in the publication, temperature not specified in the publication); 0.024 mM for 2-amino-3-(1-carboxyethoxy)benzoic acid (pH not specified in the publication, temperature not specified in the publication); 0.043 mM for 4-amino-3-(1-carboxyethoxy)benzoic acid (pH not specified in the publication, temperature not specified in the publication)

Mauch, F.; Mauch-Mani, B.; Gaille, C.; Kull, B.; Haas, D.; Reimmann, C. Manipulation of salicylate content in Arabidopsis thaliana by the expression of an engineered bacterial salicylate synthase (2001), Plant J., 25, 67-77.
Organisms: Pseudomonas aeruginosa
Cloning: expression of a fusion of genes pchA and pchB from Pseudomonas aeruginosa, which encode isochorismate synthase and isochorismate pyruvate-lyase, in Arabidopsis thaliana
Application: agriculture (expression of a fusion of genes pchA and pchB from Pseudomonas aeruginosa, which encode isochorismate synthase and isochorismate pyruvate-lyase, in Arabidopsis thaliana, with targeting of the gene product either to the cytosol, c-SAS plants, or to the chloroplast, p-SAS plants. In p-SAS plants, the amount of free and conjugated SA is increased more than 20fold above wild type level. P-SAS plants show a strongly dwarfed phenotype and produce very few seeds. Targeting of SAS to the cytosol causes a slight increase in free salicylic acid and a significant threefold increase in conjugated salicylic acid. The modest increase in total salicylic content does not strongly induce the resistance marker PR-1, but results in enhanced disease resistance towards a virulent isolate of Peronospora parasitica. Increased resistance of c-SAS lines is paralleled with reduced seed production)

Nugroho, L.H.; Verberne, M.C.; Verpoorte, R. Salicylic acid produced by isochorismate synthase and isochorismate pyruvate lyase in various parts of constitutive salicylic acid producing tobacco plants (2001), Plant Sci., 161, 911-915.
Organisms: Nicotiana tabacum
Source tissue: leaf highest production of isochorismate and salicylic acid in vitro by protein extracts of the young leaves of constitutively salicylic acid producing tobacco plants. Synthesis varies among the tested lines and within one line
Names used: IPL

Olucha, J.; Ouellette, A.N.; Luo, Q.; Lamb, A.L. pH Dependence of catalysis by Pseudomonas aeruginosa isochorismate-pyruvate lyase: implications for transition state stabilization and the role of lysine 42 (2011), Biochemistry, 50, 7198-7207.
Organisms: Pseudomonas aeruginosa
Protein: pchB (Q51507) (pchB (Q51507): isochorismate-pyruvate lyase with additional chorismate mutase activity; pchB (Q51507): gene pchB)
Reaction and mechanism: isochorismate = salicylate + pyruvate (the enzyme achieves catalysis of both pericyclic reactions, isochorismate-pyruvate lyase and chorismate-pyruvate lyase, EC 4.1.3.40, in part by the stabilization of reactive conformations and in part by electrostatic transition-state stabilization. Both, substrate organization and electrostatic transition state stabilization, contribute to catalysis)
Natural substrates and products: isochorismate -> salicylate + pyruvate
Substrates and products: isochorismate -> salicylate + pyruvate (elimination of pyruvate); PchB can also perform a nonphysiological role as a chorismate mutase albeit with considerably lower catalytic efficiency
Variants: K42A (similar to wild-type, active across the entire pH-range from 4 to 9, with a constant level of activity at pH 5 and above); K42A (site-directed mutagenesis of the catalytic residue); K42E (no detectable activity at any pH tested); K42E (site-directed mutagenesis of the catalytic residue, inactive mutant, crystal structure determination and comparison to the wild-type structure); K42H (the enzyme develops a pH dependence corresponding to a loss of catalytic power upon deprotonation of the histidine. With loss of the positive charge on the K42H side chain at high pH, the enzyme retains lyase activity at about 100fold lowered catalytic efficiency but loses detectable chorismate mutase activity); K42H (site-directed mutagenesis of the catalytic residue, the mutant enzyme shows 100fold lowered isochorismate lyase catalytic efficiency compared to the wild-type, but loses detectable mutase activity. It develops a pH-dependence corresponding to a loss of catalytic power upon deprotonation of the histidine. The change is not due to changes in active site architecture, but due to the difference in charge at this key site)
pH range: 4-9 (active across the entire pH-range from 4 to 9, with a constant level of activity at pH 5 and above); 4-9 (activity range, pH profiles of recombinant wild-type and K42 mutant enzymes, overview)
Temperature optimum: 25 °C (assay at)
Crystal structure: purified recombinant His-tagged wild-type enzyme and mutant K42E in complex with salicylate and pyruvate, hanging drop vapor diffusion method, mixing of 0.001 ml of 64 mg/ml wild-type protein with 0.001 ml of reservoir solution containing 0.2 M lithium sulfate, 0.1 M sodium acetate, pH 4.5, and 6% glycerol, mixing of 0.001 ml of 34 mg/ml mutant protein with 0.001 ml reservoir solution containing 0.004 M Gly-Gly, 0.100 M sodium acetate, pH 3.6, and 12% glycerol, ligands in 20fold molar excess, 25°C, 24-48 h, X-ray diffraction structure determination and analysis, modeling; wild-type and mutant K42E, to 1.95 and 1.79 A resolution, respectively, in complex with salicylate and pyruvate
Names used: isochorismate-pyruvate lyase; PchB

Luo, Q.; Meneely, K.M.; Lamb, A.L. Entropic and enthalpic components of catalysis in the mutase and lyase activities of Pseudomonas aeruginosa PchB (2011), J. Am. Chem. Soc., 133, 7229-7233.
Organisms: Pseudomonas aeruginosa
Protein: gene pchB
Reaction and mechanism: isochorismate = salicylate + pyruvate (a reactive substrate conformation is formed upon loop closure of the active site and ordering of the loop contributes to the entropic penalty for converting the enzyme substrate complex to the transition state. The thermodynamic parameters of the physiological lyase activity of PchB show that the reaction is clearly enthalpically driven, and has a very large entropic penalty of 24.3 cal/(mol K), which is more than 1.5-fold greater than that of the uncatalyzed reaction of 15.77 cal/(mol K)); isochorismate = salicylate + pyruvate (kinetic mechanism and transition state of the elimination reaction, overview)
Substrates and products: isochorismate -> salicylate + pyruvate (isochorismate undergoes elimination to form salicylate and pyruvate and rearrangement to form isoprephenate in the absence of enzyme)
KM: Michaelis-Menten kinetics and thermodynamics, overview
pH optimum: 7.5 (assay at)
Names used: IPL; isochorismate-pyruvate lyase; PchB

Lamb, A.L. Pericyclic reactions catalyzed by chorismate-utilizing enzymes (2011), Biochemistry, 50, 7476-7483.
Organisms: Pseudomonas aeruginosa
Protein: gene pchB
Reaction and mechanism: isochorismate = salicylate + pyruvate (reaction mechanism with catalytic residue Lys42, modeling, overview)
Natural substrates and products: isochorismate -> salicylate + pyruvate
Substrates and products: isochorismate -> salicylate + pyruvate (elimination of pyruvate); PchB can also perform a nonphysiological role as a chorismate mutase, EC 4.1.3.40, albeit with considerably lower catalytic efficiency
Function: evolution (PchB is a structural homologue of the AroQ chorismate mutases); metabolism (the enzyme is involved in siderophore pyochelin via salicylate biosynthesis); structure-function relationship, biocatalysis of pericyclic reactions, overview. For PchB, the pericyclic reaction is a concerted but asynchronous [1,5]-sigmatropic shift with a quantitative transfer of hydrogen from C2 to C9. Major structural difference between the apo form and the pyruvate-bound or the pyruvate-and salicylate-bound forms of PchB: the active site loop between helix 1 and helix 2 is disordered in the apo structure but fully ordered in the ligand-bound structures. The difference between the open and closed structures is due to a conserved active site lysine 42, which hydrogen bonds to a bound pyruvate molecule. Quantum mechanical/molecular mechanical molecular dynamics simulations, overview
Names used: isochorismate-pyruvate lyase; PchB

Choutko, A.; Eichenberger, A.P.; van Gunsteren, W.F.; Dolenc, J. Exploration of swapping enzymatic function between two proteins: a simulation study of chorismate mutase and isochorismate pyruvate lyase (2013), Protein Sci., 22, 809-822.
Organisms: Pseudomonas aeruginosa
Protein: gene pchB
Reaction and mechanism: isochorismate = salicylate + pyruvate (reaction mechanism, the IPL reaction is a concerted but asynchronous hydrogen transfer, by a proposed [1,5]-sigmatropic reaction mechanism with a pericyclic transition state, quantum mechanical/molecular-mechanical calculations and simulations, overview)
Natural substrates and products: isochorismate -> salicylate + pyruvate
Substrates and products: isochorismate -> salicylate + pyruvate (pericyclic reaction, elimination of pyruvate. The electrostatic field due to PchB at atoms of isochorismate favors the isochorismate to salicylate transition, molecular dynamics simulations, overview); PchB possesses weak chorismate mutase activity as well and is able to catalyze two distinct pericyclic reactions in a single active site. The enzyme tends to bring its non-native substrate in the same conformation as its native substrate
Function: physiological function (the enzyme physiologically catalyzes the elimination of the enolpyruvyl side chain from isochorismate to make salicylate for incorporation into the siderophore pyochelin)
Names used: IPL; isochorismate pyruvate lyase; PchB

Meneely, K.M.; Luo, Q.; Lamb, A.L. Redesign of MST enzymes to target lyase activity instead promotes mutase and dehydratase activities (2013), Arch. Biochem. Biophys., 539, 70-80.
Organisms: Pseudomonas aeruginosa, Yersinia enterocolitica, Yersinia enterocolitica ATCC 33114
Protein: irp9 (Q9X9I8) [Yersinia enterocolitica, Yersinia enterocolitica ATCC 33114]
Substrates and products: isochorismate -> salicylate + pyruvate [Pseudomonas aeruginosa, Yersinia enterocolitica, Yersinia enterocolitica ATCC 33114]; isochorismate synthase PhA additionally shows isochorismate lyase activity. Site-specific mutation of active site residues promotes lyase activity [Pseudomonas aeruginosa]; salicylate synthase Irp9 additionally shows isochorismate lyase activity [Yersinia enterocolitica, Yersinia enterocolitica ATCC 33114]
KM: 0.00058 mM for isochorismate (wild-type, 25°C, pH not specified in the publication) [Yersinia enterocolitica]; 0.00059 mM for isochorismate (mutant T348A, 25°C, pH not specified in the publication) [Yersinia enterocolitica]; 0.0017 mM for isochorismate (mutant E281D, 25°C, pH not specified in the publication) [Yersinia enterocolitica]; 0.011 mM for isochorismate (mutant D310E/A375T, 25°C, pH not specified in the publication) [Pseudomonas aeruginosa]; 0.012 mM for isochorismate (mutant A375T, 25°C, pH not specified in the publication) [Pseudomonas aeruginosa]; 0.0137 mM for isochorismate (mutant D310E, 25°C, pH not specified in the publication) [Pseudomonas aeruginosa]; 0.042 mM for isochorismate (wild-type, 25°C, pH not specified in the publication) [Pseudomonas aeruginosa]; 0.047 mM for isochorismate (mutant E281D/T348A, 25°C, pH not specified in the publication) [Yersinia enterocolitica]
kcat: 0.00038 s-1 for isochorismate (mutant D310E/A375T, 25°C, pH not specified in the publication) [Pseudomonas aeruginosa]; 0.0004 s-1 for isochorismate (mutant A375T, 25°C, pH not specified in the publication) [Pseudomonas aeruginosa]; 0.00069 s-1 for isochorismate (mutant D310E, 25°C, pH not specified in the publication) [Pseudomonas aeruginosa]; 0.0007 s-1 for isochorismate (wild-type, 25°C, pH not specified in the publication) [Pseudomonas aeruginosa]; 0.0055 s-1 for isochorismate (mutant T348A, 25°C, pH not specified in the publication) [Yersinia enterocolitica]; 0.0343 s-1 for isochorismate (mutant E281D/T348A, 25°C, pH not specified in the publication) [Yersinia enterocolitica]; 0.05 s-1 for isochorismate (mutant E281D, 25°C, pH not specified in the publication) [Yersinia enterocolitica]; 0.092 s-1 for isochorismate (wild-type, 25°C, pH not specified in the publication) [Yersinia enterocolitica]
kcat/KM: 0.017 mM-1 s-1 for isochorismate (wild-type, 25°C, pH not specified in the publication) [Pseudomonas aeruginosa]; 0.0366 mM-1 s-1 for isochorismate (mutant A375T, 25°C, pH not specified in the publication) [Pseudomonas aeruginosa]; 0.037 mM-1 s-1 for isochorismate (mutant D310E/A375T, 25°C, pH not specified in the publication) [Pseudomonas aeruginosa]; 0.0504 mM-1 s-1 for isochorismate (mutant D310E, 25°C, pH not specified in the publication) [Pseudomonas aeruginosa]; 0.74 mM-1 s-1 for isochorismate (mutant E281D/T348A, 25°C, pH not specified in the publication) [Yersinia enterocolitica]; 9.3 mM-1 s-1 for isochorismate (mutant T348A, 25°C, pH not specified in the publication) [Yersinia enterocolitica]; 31 mM-1 s-1 for isochorismate (mutant E281D, 25°C, pH not specified in the publication) [Yersinia enterocolitica]; 159 mM-1 s-1 for isochorismate (wild-type, 25°C, pH not specified in the publication) [Yersinia enterocolitica]
Variants: A375T (loss of the physiological isochorismate synthase catalytic efficiency by three orders of magnitude, and a 2fold gain in isochorismate-pyruvate lyase catalytic efficiency) [Pseudomonas aeruginosa]; D310E (physiological isochorismate synthase catalytic efficiency similar to wild-type, 3fold gain in isochorismate-pyruvate lyase catalytic efficiency) [Pseudomonas aeruginosa]; D310E/A375T (more than additive effect of the two individual variants with isochorismate-pyruvate lyase catalytic efficiency three orders of magnitude less than wild-type and undetectable salicylate synthase activity) [Yersinia enterocolitica]; D310E/A375T (similar activity in the isochorismate synthase and isochorismate-pyruvate lyase assays as the A375T variant) [Pseudomonas aeruginosa]; E281D (salicylate synthase catalytic efficiency is 32fold less than that of the wildtype enzyme. Isochorismate-pyruvate lyase catalytic efficiency loss of 5fold relative to the wildtype) [Yersinia enterocolitica]; T348A (reduction in salicylate synthase catalytic efficiency by five orders of magnitude. Isochorismate-pyruvate lyase catalytic efficiency is reduced by 17fold) [Yersinia enterocolitica]
Names used: Irp9 [Yersinia enterocolitica]; PchA [Pseudomonas aeruginosa]

Olucha, J.; Meneely, K.M.; Lamb, A.L. Modification of residue 42 of the active site loop with a lysine-mimetic side chain rescues isochorismate-pyruvate lyase activity in Pseudomonas aeruginosa PchB (2012), Biochemistry, 51, 7525-7532.
Organisms: Pseudomonas aeruginosa
Reaction and mechanism: isochorismate = salicylate + pyruvate (the lysine42 residue is required in a specific conformation to stabilize the transition state)
Substrates and products: isochorismate -> salicylate + pyruvate
KM: 0.0011 mM for isochorismate (wild-type, pH 8.0, 20°C); 0.0021 mM for isochorismate (mutant C7A, pH 8.0, 20°C); 0.0156 mM for isochorismate (mutant C7A/K42C, treatment with bromoethylamine, pH 8.0, 20°C); 0.023 mM for isochorismate (mutant K42C, treatment with bromoethylamine, pH 8.0, 20°C); 0.03 mM for isochorismate (mutant K42A, pH 8.0, 20°C); 0.048 mM for isochorismate (mutant K42A, presence of propylamine, pH 8.0, 20°C); 0.06 mM for isochorismate (mutant K42A, presence of ethylamine, pH 8.0, 20°C); 0.114 mM for isochorismate (mutant C7A/K42C, treatment with bromoethanol, pH 8.0, 20°C); 0.123 mM for isochorismate (mutant C7A/K42C, pH 8.0, 20°C); 0.125 mM for isochorismate (mutant K42C, treatment with bromoethanol, pH 8.0, 20°C); 0.134 mM for isochorismate (mutant K42C, pH 8.0, 20°C)
kcat: 0.0083 s-1 for isochorismate (mutant K42C, pH 8.0, 20°C); 0.0089 s-1 for isochorismate (mutant C7A/K42C, pH 8.0, 20°C); 0.0128 s-1 for isochorismate (mutant C7A/K42C, treatment with bromoethanol, pH 8.0, 20°C); 0.0184 s-1 for isochorismate (mutant K42C, treatment with bromoethanol, pH 8.0, 20°C); 0.045 s-1 for isochorismate (mutant K42A, pH 8.0, 20°C); 0.083 s-1 for isochorismate (mutant K42A, presence of ethylamine, pH 8.0, 20°C); 0.0945 s-1 for isochorismate (mutant K42C, treatment with bromoethylamine, pH 8.0, 20°C); 0.098 s-1 for isochorismate (mutant K42A, presence of propylamine, pH 8.0, 20°C); 0.105 s-1 for isochorismate (mutant C7A/K42C, treatment with bromoethylamine, pH 8.0, 20°C); 0.13 s-1 for isochorismate (wild-type, pH 8.0, 20°C); 0.2 s-1 for isochorismate (mutant C7A, pH 8.0, 20°C)
kcat/KM: 0.062 mM-1 s-1 for isochorismate (mutant K42C, pH 8.0, 20°C); 0.065 mM-1 s-1 for isochorismate (mutant C7A/K42C, pH 8.0, 20°C); 0.103 mM-1 s-1 for isochorismate (mutant C7A/K42C, treatment with bromoethanol, pH 8.0, 20°C); 0.147 mM-1 s-1 for isochorismate (mutant K42C, treatment with bromoethanol, pH 8.0, 20°C); 1.37 mM-1 s-1 for isochorismate (mutant K42A, presence of propylamine, pH 8.0, 20°C); 1.5 mM-1 s-1 for isochorismate (mutant K42A, pH 8.0, 20°C); 2.06 mM-1 s-1 for isochorismate (mutant K42A, presence of ethylamine, pH 8.0, 20°C); 4.2 mM-1 s-1 for isochorismate (mutant K42C, treatment with bromoethylamine, pH 8.0, 20°C); 6.7 mM-1 s-1 for isochorismate (mutant C7A/K42C, treatment with bromoethylamine, pH 8.0, 20°C); 93 mM-1 s-1 for isochorismate (mutant C7A, pH 8.0, 20°C); 124 mM-1 s-1 for isochorismate (wild-type, pH 8.0, 20°C)
Variants: C7A (mutant has a reduced catalytic free energy of activation of up to 0.17 kcal/mol); C7A/K42C (mutant has a reduced catalytic free energy of activation of up to 4.2 kcal/mol. Treatment with bromoethylamine leads to 64% recovery of activity); K42A (mutation leads to the recovery in catalytic free energy of activation of 2.52.7 kcal/mol compared to mutant K42C. Exogenous addition of ethylamine to the K42A variant leads to a neglible recovery of activity, whereas addition of propylamine causes an additional modest loss in catalytic power); K42C (mutant has a reduced catalytic free energy of activation of up to 4.4 kcal/mol. Treatment with bromoethylamine leads to 55% recovery of activity)
Names used: PchB